MNXR146646: UDP-N-acetylglucosamine acyltransferase

Reaction: UDP-N-acetyl-alpha-D-glucosamine (MNXM1104529) + (3R)-3-Hydroxytetradecanoyl-[acyl-carrier protein] (MNXM728567) = UDP-3-O-(3-hydroxytetradecanoyl)-N-acetylglucosamine (MNXM1107760) + acyl carrier protein
Not balanced or not checked.
EC numbers: 2.3.1.129 (acyl-[acyl-carrier-protein]--UDP-N-acetylglucosamine O-acyltransferase)

The same reaction in each source database:
- BiGG UAGAAT (UDP-N-acetylglucosamine acyltransferase): Acyl carrier protein + UDP-3-O-(3-hydroxytetradecanoyl)-N-acetylglucosamine = (R)-3-Hydroxytetradecanoyl-[acyl-carrier protein] + UDP-N-acetyl-D-glucosamine
